Organism: Acidobacterium capsulatum (strain ATCC 51196 / DSM 11244 / BCRC 80197 / JCM 7670 / NBRC 15755 / NCIMB 13165 / 161)

Sub-pathway: L-valine from pyruvate
Step 2 of 4: Ketol-acid reductoisomerase (NADP(+)), gene ilvC (ACP_3464), UniProt C1F6Z5, EC 1.1.1.86
  (2R)-2,3-dihydroxy-3-methylbutanoate + NADP(+) = (2S)-2-acetolactate + NADPH + H(+) [RHEA:22068]
  (2R,3R)-2,3-dihydroxy-3-methylpentanoate + NADP(+) = (S)-2-ethyl-2-hydroxy-3-oxobutanoate + NADPH + H(+) [RHEA:13493]
  Cofactors: Mg(2+)
  Evidence for the pathway: by sequence model

Pathway: L-valine biosynthesis (amino-acid biosynthesis) in Acidobacterium capsulatum (strain ATCC 51196 / DSM 11244 / BCRC 80197 / JCM 7670 / NBRC 15755 / NCIMB 13165 / 161).
